L-histidine degradation into L-glutamate in Geobacillus sp. (strain WCH70)

Class: Amino-acid degradation

Sub-pathway: N-formimidoyl-L-glutamate from L-histidine
Step 1 of 3: Histidine ammonia-lyase, gene hutH (GWCH70_0281), UniProt C5D4K1, EC 4.3.1.3
  L-histidine = trans-urocanate + NH4(+) [RHEA:21232]
  Location: Cytoplasm
  Evidence for the pathway: by sequence model
Step 2 of 3: Urocanate hydratase, gene hutU (GWCH70_1282), UniProt C5DA19, EC 4.2.1.49
  4-imidazolone-5-propanoate = trans-urocanate + H2O [RHEA:13101]
  Cofactors: NAD(+)
  Location: Cytoplasm
  Evidence for the pathway: by sequence model
Step 3 of 3: Imidazolonepropionase, gene hutI (GWCH70_1283), UniProt C5DA20, EC 3.5.2.7
  4-imidazolone-5-propanoate + H2O = N-formimidoyl-L-glutamate [RHEA:23660]
  Cofactors: Zn(2+), Fe(3+)
  Location: Cytoplasm
  Evidence for the pathway: by sequence model

Sub-pathway: L-glutamate from N-formimidoyl-L-glutamate (hydrolase route)
Step 1 of 1: Formimidoylglutamase, gene hutG (GWCH70_1279), UniProt C5DA16, EC 3.5.3.8
  N-formimidoyl-L-glutamate + H2O = formamide + L-glutamate [RHEA:22492]
  Cofactors: Mn(2+)
  Function: Catalyzes the conversion of N-formimidoyl-L-glutamate to L-glutamate and formamide.
  Evidence for the pathway: by sequence model
